Pathway: steroid biosynthesis
Organism: Oryzias latipes (Japanese rice fish) (Japanese killifish)

Class: Lipid metabolism

Member: Steroid 17-alpha-hydroxylase/17,20 lyase, gene cyp17a1, UniProt P70085, EC 1.14.14.19, 1.14.14.32
  a C21-steroid + reduced [NADPH--hemoprotein reductase] + O2 = a 17alpha-hydroxy-C21-steroid + oxidized [NADPH--hemoprotein reductase] + H2O + H(+) [RHEA:65760]
  17alpha-hydroxyprogesterone + reduced [NADPH--hemoprotein reductase] + O2 = androst-4-ene-3,17-dione + acetate + oxidized [NADPH--hemoprotein reductase] + H2O + 2 H(+) [RHEA:14753]
  17alpha-hydroxypregnenolone + reduced [NADPH--hemoprotein reductase] + O2 = 3beta-hydroxyandrost-5-en-17-one + acetate + oxidized [NADPH--hemoprotein reductase] + H2O + 2 H(+) [RHEA:50244]
  Cofactors: heme
  Location: Membrane
